Msbp1 (MGI:MGI:102767)
GO-CAM causal activity model. Organism: Mus musculus.

Annotated activities:
- Msbp1 has single-stranded DNA binding [direct assay: PMID 1754375]